MNXR132372: reaction in the MetaNetX namespace

Reaction: GDP (MNXM1103285) + NeuAc-alpha-2,3-Gal-beta1-4(Fuc-alpha1-3)-GlcNAc-beta1-3-Gal-beta1-4-Glc (MNXM168685) = GDP-L-fucose (MNXM1364175) + alpha-2,3-Sialyl-lacto-N-neotetraose (MNXM166933)
Not balanced or not checked.
Compounds:
- GDP (MNXM1103285; chebi:58189), C10H12N5O11P2, charge -3, SMILES NC1=NC2=C(N=CN2[C@@H]2O[C@H](COP(=O)([O-])OP(=O)([O-])[O-])[C@@H](O)[C@H]2O)C(=O)N1
- NeuAc-alpha-2,3-Gal-beta1-4(Fuc-alpha1-3)-GlcNAc-beta1-3-Gal-beta1-4-Glc (MNXM168685; sabiorkM:29484)
- GDP-L-fucose (MNXM1364175; chebi:17009), C16H25N5O15P2, charge 0, SMILES C[C@@H]1OC(OP(=O)(O)OP(=O)(O)OC[C@H]2O[C@@H](N3C=NC4=C3N=C(N)NC4=O)[C@H](O)[C@@H]2O)[C@@H](O)[C@H](O)[C@@H]1O
- alpha-2,3-Sialyl-lacto-N-neotetraose (MNXM166933; sabiorkM:29485)
EC numbers: 2.4.1

The same reaction in each source database:
- SABIO-RK 13829: GDP-L-fucose + alpha-2,3-Sialyl-lacto-N-neotetraose = GDP + NeuAc-alpha-2,3-Gal-beta1-4(Fuc-alpha1-3)-GlcNAc-beta1-3-Gal-beta1-4-Glc
